OptFlux repository model iNF518: Central Metabolism
Organism: Lactococcus lactis
2 reactions and 1 gene.

1. oxidative decarboxylation of acetolacate chemical (ALOX)
   S 2 Acetolactate + H + 0.5 O2 → CO2 + Diacetyl + H2O  (cytoplasm)

2. R R butanediol dehydrogenase (BTDD_RR), EC 1.1.1.4
   R R 2 3 Butanediol + NAD+ ⇌ R Acetoin + H + Nicotinamide adenine dinucleotide reduced  (cytoplasm)
   Genes: llmg_1642